MNXR133440: arginine deiminase

Reaction: N(omega)-amino-L-Arginine (MNXM168374) + H2O (WATER) = hydrazine (MNXM728383) + L-citrulline (MNXM732471)
Not balanced or not checked.
Compounds:
- N(omega)-amino-L-Arginine (MNXM168374; sabiorkM:22858)
- H2O (WATER; mnx:WATER), H2O, charge 0, SMILES [H]O[H]
- hydrazine (MNXM728383; chebi:15571), H4N2, charge 0, SMILES [H]N([H])N([H])[H]
- L-citrulline (MNXM732471; chebi:57743), C6H13N3O3, charge 0, SMILES NC(=O)NCCC[C@H]([NH3+])C(=O)[O-]
EC numbers: 3.5.3.6 (arginine deiminase)

The same reaction in each source database:
- SABIO-RK 7744: H2O + N(omega)-amino-L-Arginine = L-Citrulline + Hydrazine
